Drug group: Pentobarbital
KEGG drug group DG00915

Class:
* Neuropsychiatric agent
* DG01837  Barbiturate sedative-hypnotics
* DG01567  GABA-A receptor agonist

Members:
* D00499  Pentobarbital (USP/INN)
* D00500  Pentobarbital sodium (JAN/USP)  <US>
* D02253  Pentobarbital calcium (JP19)  <JP>

Comment:
* ATC code: N05CA01
